A lipid-related gene of Homo sapiens (LIPID MAPS Proteome Database).

Summary: Succinyl-CoA synthetase (SCS) is a mitochondrial matrix enzyme that acts as a heterodimer, being composed of an invariant alpha subunit and a substrate-specific beta subunit. The protein encoded by this gene is an ATP-specific SCS beta subunit that dimerizes with the SCS alpha subunit to form SCS-A, an essential component of the tricarboxylic acid cycle. SCS-A hydrolyzes ATP to convert succinate to succinyl-CoA. Defects in this gene are a cause of myopathic mitochondrial DNA depletion syndrome. A pseudogene of this gene has been found on chromosome 6. [provided by RefSeq, Jul 2008]
Similarity: Belongs to the succinate/malate CoA ligase beta subunit family.
KEGG pathways: Carbon metabolism; Citrate cycle (TCA cycle)
GO function: ATP binding (IEA); metal ion binding (IEA); succinate-CoA ligase (ADP-forming) activity (IEA)
GO process: succinate metabolic process (IEA); succinyl-CoA metabolic process (IEA); tricarboxylic acid cycle (IEA)
GO component: mitochondrion (IDA)
Domains: ATP-citrate lyase/succinyl-CoA ligase; ATP-grasp fold; ATP-grasp fold, subdomain 1; ATP-grasp fold, subdomain 2; ATP-grasp fold, succinyl-CoA synthetase-type; Succinyl-CoA synthetase, beta subunit; Succinyl-CoA synthetase, beta subunit, conserved site; Succinyl-CoA synthetase-like

The entry described above is SUCLA2, succinate-CoA ligase, ADP-forming, beta subunit (Homo sapiens).